CBLB (Cas-Br-M (murine) ecotropic retroviral transforming sequence b)
Signalling relations curated in SPIKE. Organism: Homo sapiens.

- Member of: CBLs (family)
- Downstream: CBLB inhibits (-) SYK by ubiquitination [Sohn 2003, PMID 12771181]
- Downstream: CBLB inhibits (-) EGFR by ubiquitination [Ettenberg 1999, PMID 10542134]
- Interacts with: SORBS3 (Y2H) [PMID 16189514]; BLNK (IP) [PMID 16189514]; ARHGEF7 (IP) [PMID 12935897]; SH3KBP1 (IP) [PMID 12177062, 16189514]; NCK1 (IP) [PMID 16189514]; CRY1 (IP) [PMID 16189514]; CRKL [PMID 10022120]; KIT [PMID 15315962]; EGFR (Y2H) [PMID 10086340, 17145710]; SHC1 (IP) [PMID 9614102, 16189514]; SYK (IP) [PMID 10022120, 16189514]; ASAP2 [PMID 17255943]; VAV1 (IP) [PMID 16189514]; GORASP2 (IP) [PMID 16189514, 16713569]; RNF11 (IP) [PMID 15231748, 16189514]; GRB2 (IP) [PMID 10022120, 12577067, 16189514]; ASAP1 (IP) [PMID 17255943]; NCK2 (IP) [PMID 16189514, 16713569]; ZAP70 (IP) [PMID 10074432, 16189514, 17038529]; PLCG2 (IP) [PMID 16189514]; PIK3R1 [PMID 9614102]